Organism: Rhodobacterales
Source: RegPrecise 3
Regulator type: Transcription factor
Regulation mode: repressor
Genomes: Oceanicaulis alexandrii HTCC2633 (7 genes); Hyphomonas neptunium ATCC 15444 (5 genes)
Most common sites: GCATAAAGATATCTTTATGT, ATATAAAGATCGCTTTATAT, ATATAAAGATATCCTTATAT, ATATAAAAGTTCGTTTATAT

Regulated gene orthologs, most conserved first:
- metF (5,10-methylenetetrahydrofolate reductase (EC 1.5.1.20)): 2 of 2 genomes (OA2633_05526, HNE_2103)
- metH2 (Betaine--homocysteine S-methyltransferase (EC 2.1.1.5)): 2 of 2 genomes (OA2633_05521, HNE_2102)
- metH (5-methyltetrahydrofolate--homocysteine methyltransferase (EC 2.1.1.13)): 2 of 2 genomes (OA2633_05516, HNE_2100)
- metK (S-adenosylmethionine synthetase (EC 2.5.1.6)): 1 of 2 genomes (OA2633_10239)
- hom (Homoserine dehydrogenase (EC 1.1.1.3)): 1 of 2 genomes (OA2633_08279)
- metX2 (Homoserine O-acetyltransferase (EC 2.3.1.31)): 1 of 2 genomes (OA2633_08274)
- metB (Cystathionine gamma-synthase (EC 2.5.1.48)): 1 of 2 genomes (OA2633_08269)
- sahR (Transcriptional regulator of methionine metabolism, ArsR family): 1 of 2 genomes (HNE_2104)

Regulog: SahR - Rhodobacterales
Biological process: Methionine metabolism
Effector: S-adenosylhomocysteine
Regulator family: ArsR
